The dominant control mechanism by which Nrf2 activity is regulated occurs through its association with the E3 ubiquitin ligase KEAP1 and subsequent ubiquitination and proteasomal degradation
A Complementary Chemical and Genomic Screening Approach for Druggable Targets in the Nrf2 Pathway and Small Molecule Inhibitors to Overcome Cancer Cell Drug Resistance. James H. Matthews, et al. ACS Chem Biol. ;13(5):1189-1199. PMC7325485, F1

(a) The dominant control mechanism by which Nrf2 activity is regulated occurs through its association with the E3 ubiquitin ligase KEAP1 and subsequent ubiquitination and proteasomal degradation. Reactive oxygen species and alkylating compounds react with key thiol resides on KEAP1 and promote dissociation of Nrf2 from the KEAP1 complex. Dissociation of Nrf2 from this complex can also be achieved by the expression of mutated form of KEAP1 as is common in numerous different cancer types and through the increased expression or availability of proteins that compete with Nrf2 for KEAP1 binding. Nrf2 translocates to the nucleus where it positively regulates the expression of genes required for resistance to oxidative stress, including drug metabolizing enzymes and transporters capable of detoxifying and effluxing anti-neoplastic agents, the combination of which gives rise to drug resistance. (b) Representative Nrf2 inhibitors previously reported.

Text mining of the figure suggests these Homo sapiens genes: CUL3, SQSTM1, PALB2, PGAM5, GPX2, HMOX1, GSTM2, GCLC, MAF
